Decrease of synaptogenesis leads to Decrease, neural network maturation
Key event relationship 3656, AOP-Wiki
Upstream event: Decrease of synaptogenesis
Downstream event: Decrease, neural network maturation

Part of:
- Decreased thyroid hormone levels in the brain regulated via transport, metabolism and TR activation leading to decreased cognition and motor function (AOP 610)